A compound

Properties:
* Formula: C4H2O4
* Exact mass: 113.9953
* Mol weight: 114.06

Reactions:
* this compound + H2O <=> Pyruvate + CO2 (R00218, EC 4.1.1.78)
* 2-Hydroxyethylenedicarboxylate <=> this compound + H2O (R04177, EC 4.1.1.78)

Pathways:
* Pyruvate metabolism (map00620)

Name of this compound: Acetylenedicarboxylate
KEGG compound C03248
Also called: Acetylenedicarboxylic acid; 2-Butynedioic acid

Cross-references:
* CAS: 142-45-0
* PubChem: 6117
* ChEBI: 15357 30781
* NIKKAJI: J2.544E
